Organism: Mus musculus
Source: PhosphoSitePlus regulatory sites

Modified sites with a known effect (2):
- S234 phosphorylation: GPPTRRAsEARMSTA | function: intracellular localization | process: cytoskeletal reorganization | note: polarization | PMID 11466418; 28636945
- S271 phosphorylation: AGLRRANsVQAARPA | function: intracellular localization | process: cytoskeletal reorganization | note: polarization | PMID 11466418; 28636945

Protein: Rph3a (rabphilin 3A)
Protein type: Vesicle
UniProt: P47708
